Pathway: coenzyme A biosynthesis
Organism: Actinobacillus succinogenes (strain ATCC 55618 / DSM 22257 / CCUG 43843 / 130Z)

Class: Cofactor biosynthesis

Sub-pathway: CoA from (R)-pantothenate
Step 1 of 5: Pantothenate kinase, gene coaA (Asuc_0095), UniProt A6VKH8, EC 2.7.1.33
  (R)-pantothenate + ATP = (R)-4'-phosphopantothenate + ADP + H(+) [RHEA:16373]
  Location: Cytoplasm
  Evidence for the pathway: by sequence model
Step 4 of 5: Phosphopantetheine adenylyltransferase, gene coaD (Asuc_0675), UniProt A6VM51, EC 2.7.7.3
  (R)-4'-phosphopantetheine + ATP + H(+) = 3'-dephospho-CoA + diphosphate [RHEA:19801]
  Cofactors: Mg(2+)
  Location: Cytoplasm
  Function: Reversibly transfers an adenylyl group from ATP to 4'-phosphopantetheine, yielding dephospho-CoA (dPCoA) and pyrophosphate.
  Evidence for the pathway: by sequence model
